docosahexaenoate biosynthesis II (bacteria) (MetaCyc pathway)

1 reaction in ModelSEED biochemistry, ordered through shared intermediates.

1. 14 NADPH + Acetyl-CoA + 23 H+ + 10 Malonyl-CoA <=> 9 H2O + 14 NADP + 11 CoA + 10 CO2 + Docosahexaenoic acid
  unnamed reaction, rxn43482

Classes: Docosahexaenoate Biosynthesis; Polyunsaturated Fatty Acid Biosynthesis; Unsaturated Fatty Acid Biosynthesis; Fatty Acid Biosynthesis; Fatty Acid and Lipid Biosynthesis